CpG ODN 1826
Mus musculus, Comparative Toxicogenomics Database, MeSH C423449

CpG ODN 1826 results in increased expression of protein:
- Cd69, Fasl (PMID 30993380)
- Plin3 (PMID 20628022)
- Sdc1 (PMID 20348231)

CpG ODN 1826 results in increased expression of mRNA:
- Ifnb1, Il1a, Plin3 (PMID 20628022)

CpG ODN 1826 results in increased secretion of protein:
- Ifna, Ifnb1 (PMID 24600036)

CpG ODN 1826 results in decreased expression of protein:
- Klrb1c (PMID 30993380)

Interactions in context:
- [bisphenol A results in increased susceptibility to CpG ODN 1826] which results in increased expression of CD40 protein (PMID 28811679)
- [Estradiol results in increased susceptibility to CpG ODN 1826] which results in increased expression of CD40 protein (PMID 28811679)
- [Floxacillin co-treated with CpG ODN 1826] results in decreased expression of CD69 protein (PMID 30993380)
- [Estradiol results in increased susceptibility to CpG ODN 1826] which results in increased expression of CD80 protein (PMID 28811679)
- [CpG ODN 1826 binds to and results in increased activity of TLR9 protein] which results in increased expression of CD86 protein (PMID 21097750)
- [Estradiol results in increased susceptibility to CpG ODN 1826] which results in increased expression of CD86 protein (PMID 28811679)
- Tetrachlorodibenzodioxin promotes the reaction [[CpG ODN 1826 binds to and results in increased activity of TLR9 protein] which results in increased expression of CD86 protein] (PMID 21097750)
- FASL protein affects the reaction [[Floxacillin co-treated with CpG ODN 1826] results in increased expression of GPT protein] (PMID 30993380)
- [Floxacillin co-treated with CpG ODN 1826] results in decreased expression of FASL protein (PMID 30993380)
- [Floxacillin co-treated with CpG ODN 1826] results in increased expression of GPT protein (PMID 30993380)
- [CpG ODN 1826 binds to and results in increased activity of TLR9 protein] which results in increased expression of ICAM1 protein (PMID 21097750)
- Tetrachlorodibenzodioxin promotes the reaction [[CpG ODN 1826 binds to and results in increased activity of TLR9 protein] which results in increased expression of ICAM1 protein] (PMID 21097750)
- apilimod inhibits the reaction [CpG ODN 1826 results in increased secretion of IFNA protein] (PMID 24600036)
- apilimod inhibits the reaction [CpG ODN 1826 results in increased secretion of IFNB1 protein] (PMID 24600036)
- IFNB1 protein affects the reaction [CpG ODN 1826 results in increased expression of PLIN3 mRNA] (PMID 20628022)
- [CpG ODN 1826 binds to and results in increased activity of TLR9 protein] which results in increased secretion of IL10 protein (PMID 21097750)
- Tetrachlorodibenzodioxin inhibits the reaction [[CpG ODN 1826 binds to and results in increased activity of TLR9 protein] which results in increased secretion of IL10 protein] (PMID 21097750)
- [CpG ODN 1826 binds to and results in increased activity of TLR9 protein] results in increased secretion of [IL12A protein binds to IL12B protein] (PMID 21097750)
- Tetrachlorodibenzodioxin inhibits the reaction [[CpG ODN 1826 binds to and results in increased activity of TLR9 protein] results in increased secretion of [IL12A protein binds to IL12B protein]] (PMID 21097750)
- IL1A protein affects the reaction [CpG ODN 1826 results in increased expression of PLIN3 mRNA] (PMID 20628022)
- [CpG ODN 1826 binds to and results in increased activity of TLR9 protein] which results in increased secretion of IL6 protein (PMID 21097750)
- Tetrachlorodibenzodioxin inhibits the reaction [[CpG ODN 1826 binds to and results in increased activity of TLR9 protein] which results in increased secretion of IL6 protein] (PMID 21097750)
- [CpG ODN 1826 binds to and results in increased activity of TLR9 protein] which results in increased expression of ITGAX protein (PMID 21097750)
- Tetrachlorodibenzodioxin inhibits the reaction [[CpG ODN 1826 binds to and results in increased activity of TLR9 protein] which results in increased expression of ITGAX protein] (PMID 21097750)
- [Floxacillin co-treated with CpG ODN 1826] results in decreased expression of KLRB1C protein (PMID 30993380)
- [CpG ODN 1826 binds to and results in increased activity of TLR9 protein] which results in increased activity of NFKB1 protein (PMID 21097750)
- Tetrachlorodibenzodioxin inhibits the reaction [[CpG ODN 1826 binds to and results in increased activity of TLR9 protein] which results in increased activity of NFKB1 protein] (PMID 21097750)
- [CpG ODN 1826 binds to and results in increased activity of TLR9 protein] which results in increased activity of NFKB2 protein (PMID 21097750)
- Chloroquine inhibits the reaction [CpG ODN 1826 results in increased expression of PLIN3 mRNA] (PMID 20628022)
- Chloroquine inhibits the reaction [CpG ODN 1826 results in increased expression of PLIN3 protein] (PMID 20628022)
- pyrazolanthrone inhibits the reaction [CpG ODN 1826 results in increased expression of PLIN3 mRNA] (PMID 20628022)
- [CpG ODN 1826 binds to and results in increased activity of TLR9 protein] which results in increased activity of RELA protein (PMID 21097750)
- Tetrachlorodibenzodioxin inhibits the reaction [[CpG ODN 1826 binds to and results in increased activity of TLR9 protein] which results in increased activity of RELA protein] (PMID 21097750)
- Tetrachlorodibenzodioxin inhibits the reaction [CpG ODN 1826 results in increased expression of SDC1 protein] (PMID 20348231)
- [CpG ODN 1826 binds to and results in increased activity of TLR9 protein] which results in increased secretion of TNF protein (PMID 21097750)
- Tetrachlorodibenzodioxin inhibits the reaction [[CpG ODN 1826 binds to and results in increased activity of TLR9 protein] which results in increased secretion of TNF protein] (PMID 21097750)
- [Estradiol results in increased susceptibility to CpG ODN 1826] which results in increased expression of TNF protein (PMID 28811679)
- [Fulvestrant results in decreased susceptibility to CpG ODN 1826] which results in decreased expression of TNF protein (PMID 28811679)
- [Tamoxifen results in decreased susceptibility to CpG ODN 1826] which results in decreased expression of TNF protein (PMID 28811679)

Effects on cell and tissue processes:
- [Floxacillin co-treated with CpG ODN 1826] results in increased apoptotic process, in Liver (PMID 30993380)
- [Floxacillin co-treated with CpG ODN 1826] results in increased natural killer cell proliferation, in Liver (PMID 30993380)
- CpG ODN 1826 results in increased positive regulation of interleukin-12 production, in Bone Marrow, Dendritic Cells, Cells, Cultured (PMID 28811679)
- Estradiol promotes the reaction [CpG ODN 1826 results in increased positive regulation of interleukin-12 production], in Bone Marrow, Dendritic Cells, Cells, Cultured (PMID 28811679)
- Fulvestrant inhibits the reaction [CpG ODN 1826 results in increased positive regulation of interleukin-12 production], in Bone Marrow, Dendritic Cells, Cells, Cultured (PMID 28811679)
- Tamoxifen inhibits the reaction [CpG ODN 1826 results in increased positive regulation of interleukin-12 production], in Bone Marrow, Dendritic Cells, Cells, Cultured (PMID 28811679)
- [Estradiol results in increased susceptibility to CpG ODN 1826] which results in increased positive regulation of MHC class II biosynthetic process, in Bone Marrow, Dendritic Cells, Cells, Cultured (PMID 28811679)
